arachidoyl-coenzyme A
Homo sapiens, Comparative Toxicogenomics Database, MeSH C042140

Interactions in context:
- arachidoyl-coenzyme A binds to and results in decreased activity of GSTA1 protein (PMID 10542059)
